Pathway: tetrahydrofolate biosynthesis
Organism: Lactococcus lactis subsp. lactis (strain IL1403) (Streptococcus lactis)

Class: Cofactor biosynthesis

Sub-pathway: 2-amino-4-hydroxy-6-hydroxymethyl-7,8-dihydropteridine diphosphate from 7,8-dihydroneopterin triphosphate
Step 1 of 4: Probable DHNTP pyrophosphohydrolase, gene folQ (LL1156), UniProt Q9CGE1, EC 3.6.1.-
  Cofactors: Mg(2+)
  Function: Probably mediates the removal of pyrophosphate from dihydroneopterin triphosphate (DHNTP), a possible step in the pterin branch of the folate synthesis pathway.
Step 4 of 4: Bifunctional protein FolKE, gene folKE (LL1154), UniProt Q9CGE3, EC 2.7.6.3, 3.5.4.16
  6-hydroxymethyl-7,8-dihydropterin + ATP = (7,8-dihydropterin-6-yl)methyl diphosphate + AMP + H(+) [RHEA:11412]
  GTP + H2O = 7,8-dihydroneopterin 3'-triphosphate + formate + H(+) [RHEA:17473]

Sub-pathway: 5,6,7,8-tetrahydrofolate from 7,8-dihydrofolate
Step 1 of 1: Dihydrofolate reductase, gene folA (LL1150), UniProt Q59487, EC 1.5.1.3
  (6S)-5,6,7,8-tetrahydrofolate + NADP(+) = 7,8-dihydrofolate + NADPH + H(+) [RHEA:15009]
